Herrgård2008_MetabolicNetwork_Yeast (BioModels MODEL0072364382): genome-scale metabolic model of Saccharomyces cerevisiae
Publication: PMID 18846089
This is a reconstruction of the biochemical network of the yeast Saccharomyces cerevisiae carried out at a jamboree organized in April 2007 in the Manchester Centre for Integrative Systems Biology. It is the result of a consensus merger of two previous reconstructions.
The compartments included here have no volume defined; there are no reliable estimates available for those volumes yet.
There are no kinetic functions defined for the reactions because this model only represents the chemical structure of the network (stoichiometry).
All reactions are marked reversible because all chemical reactions are reversible.
The model is described in the article and available as supplementary material:
A consensus yeast metabolic network reconstruction obtained from a community approach to systems biology.
Herrgård MJ, Swainston N et al. , Nat Biotechnol. 2008 Oct;26(10):1155-60. PMID: 18846089 , doi: 10.1038/nbt1492
Genomic data allow the large-scale manual or semi-automated assembly of metabolic network reconstructions, which provide highly curated organism-specific knowledge bases. Although several genome-scale network reconstructions describe Saccharomyces cerevisiae metabolism, they differ in scope and content, and use different terminologies to describe the same chemical entities. This makes comparisons between them difficult and underscores the desirability of a consolidated metabolic network that collects and formalizes the 'community knowledge' of yeast metabolism. We describe how we have produced a consensus metabolic network reconstruction for S. cerevisiae. In drafting it, we placed special emphasis on referencing molecules to persistent databases or using database-independent forms, such as SMILES or InChI strings, as this permits their chemical structure to be represented unambiguously and in a manner that permits automated reasoning. The reconstruction is readily available via a publicly accessible database and in the Systems Biology Markup Language (http://www.comp-sys-bio.org/yeastnet). It can be maintained as a resource that serves as a common denominator for studying the systems biology of yeast. Similar strategies should benefit communities studying genome-scale metabolic networks of other organisms.

The model has 1857 reactions, 2152 metabolites and 0 genes. Metabolites by compartment: cytoplasm 1109, mitochondrion 381, extracellular 172, peroxisome 109, plasma membrane 98, mitochondrial membrane 82, nucleus 67, endoplasmic reticulum 50, vacuole 24, vacuolar membrane 24, Golgi membrane 16, Golgi 14, peroxisomal membrane 5, ER membrane 1.

Subsystems (reactions, genes):
- Transport, Extracellular: 310, 0
- Transport, Mitochondrial: 122, 0
- Reactions with no subsystem: 102, 0
- Nucleotide Salvage Pathway: 98, 0
- Fatty Acid Biosynthesis: 77, 0
- Complex Alcohol Metabolism: 67, 0
- Purine and Pyrimidine Biosynthesis: 66, 0
- Fatty Acid Degradation: 55, 0
- Tyrosine, Tryptophan, and Phenylalanine Metabolism: 53, 0
- Sphingolipid Metabolism: 45, 0
- Transport, Peroxisomal: 44, 0
- Alternate Carbon Metabolism: 38, 0
- tRNA charging: 38, 0
- Sterol Metabolism: 38, 0
- Arginine and Proline Metabolism: 37, 0
- Glycolysis/Gluconeogenesis: 35, 0
- Transport, Vacuolar: 34, 0
- Oxidative Phosphorylation: 34, 0
- NAD Biosynthesis: 30, 0
- Folate Metabolism: 29, 0
- Pyruvate Metabolism: 28, 0
- Other Amino Acid Metabolism: 26, 0
- Transport, Nuclear: 26, 0
- Pantothenate and CoA Biosynthesis: 23, 0
- Methionine Metabolism: 22, 0
- Pentose Phosphate Pathway: 22, 0
- Glutamate metabolism: 21, 0
- Valine, Leucine, and Isoleucine Metabolism: 20, 0
- Glycine and Serine Metabolism: 20, 0
- Galactose metabolism: 20, 0
- Threonine and Lysine Metabolism: 19, 0
- Citric Acid Cycle: 18, 0
- Thiamine Metabolism: 18, 0
- Histidine Metabolism: 18, 0
- Quinone Biosynthesis: 17, 0
- Transport, Endoplasmic Reticular: 16, 0
- Riboflavin Metabolism: 15, 0
- Other: 14, 0
- Porphyrin and Chlorophyll Metabolism: 13, 0
- Glycerolipid Metabolism: 13, 0
- Phospholipid Biosynthesis: 13, 0
- Cysteine Metabolism: 12, 0
- Anaplerotic reactions: 11, 0
- Alanine and Aspartate Metabolism: 11, 0
- Pyridoxine Metabolism: 9, 0
- Glycoprotein Metabolism: 8, 0
- Fructose and Mannose Metabolism: 7, 0
- Starch and Sucrose Metabolism: 5, 0
- Nitrogen Metabolism: 5, 0
- Asparagine metabolism: 5, 0
- Glutamine Metabolism: 4, 0
- Transport, Golgi Apparatus: 4, 0
- Fatty Acid Metabolism: 4, 0
- Methane Metabolism: 4, 0
- Phospholipid Metabolism: 4, 0
- Arabinose Metabolism: 3, 0
- Xylose Metabolism: 3, 0
- Anaplerotic Reactions: 2, 0
- Pyrimidine Metabolism: 1, 0
- Taurine Metabolism: 1, 0